Automatic matches of the figure's words to Homo sapiens gene names (unchecked): STAT3, EIF4E, VHL, PGK1, HEY, CREBBP

Caption: Schematic depiction of crosstalk between Notch and HIF-1α. (1) The canonical hypoxic signaling leads to the inhibition of HIF-1α degradation mediated by PHD1/2/3. STAT3 could bind to the HIF-1α promoter and stimulates its transcription, whereas PI3K/AKT, ERK were contributed to the translation of HIF-1α protein through phosphorylation of the eukaryotic translation initiation factor 4E (eIF-4E) binding protein (4E-BP1) and p70 S6 kinase (S6K). Elevation of HIF-1α protein induces the activation of downstream genes, such as VEGF, PGK1, and ET1, through binding to HRE elements in the corresponding promoters. (2) After binding to ligand, the Notch receptor undergoes two proteolytic cleavages and then releases the intracellular domain of NICD, which translocates to the nucleus and associates with the CSL transcription factor and coactivators such as RPBJK, and regulates the expression of target genes such as Hey and FABP7. (3) HIF-1α and NICD form a point of convergence between the two signaling, leading to stabilization of NICD, recruitment of HIF-1α to Notch-responsive promoters, and activation of Notch downstream genes. HIF-1α could also induce the elevation of DLL1, which may contribute to HIF-1α-mediated activation of Notch pathway. 1, the left part; 2, the right part; 3, the central part
Paper: HIF-1α is critical for hypoxia-mediated maintenance of glioblastoma stem cells by activating Notch signaling pathway. L Qiang, et al. Cell Death Differ. 2012 Feb;19(2):284-294. PMC3263503, Figure 8
Pathway figure: Schematic depiction of crosstalk between Notch and HIF-1A
